Organism: Homo sapiens
Source: DIANA-TarBase

Experimentally supported targets (23):
BCL2, CCNI, CDK6, EDA2R, FBXW7, GOSR1, HNRNPC, KMT2A, LTK, LYRM2, NDST1, PAG1, PCDHGA5, PIP4K2A, PTK2B, RAB14, RBM33, SERPINB9, SOS1, SYDE2, TBL1X, TFEB, TOPBP1

microRNA: hsa-miR-3187-3p
